Category: intracellular (part 4 of 5)
Organism: Homo sapiens
Source: GO_Intercell, locational category of intercellular communication

Members (15421):
1. PIF1, PIGA, PIGB, PIGBOS1, PIGC, PIGF, PIGG, PIGH, PIGK, PIGL, PIGM, PIGN, PIGO, PIGP, PIGQ, PIGR, PIGS, PIGT, PIGU, PIGV, PIGW, PIGX, PIGY, PIGZ, PIH1D1, PIH1D2, PIK3AP1, PIK3C2A, PIK3C2B, PIK3C2G, PIK3C3, PIK3CA, PIK3CB, PIK3CD, PIK3CG, PIK3IP1, PIK3R1, PIK3R2, PIK3R3, PIK3R4, PIK3R5, PIK3R6, PIKFYVE, PIM1, PIM2, PIM3, PIMREG, PIN1, PIN4, PINK1
2. PINX1, PIP, PIP4K2A, PIP4K2B, PIP4K2C, PIP4P1, PIP4P2, PIP5K1A, PIP5K1B, PIP5K1C, PIP5KL1, PIPOX, PIPSL, PIR, PISD, PITHD1, PITPNA, PITPNB, PITPNC1, PITPNM1, PITPNM2, PITPNM3, PITRM1, PITX1, PITX2, PITX3, PIWIL1, PIWIL2, PIWIL3, PIWIL4, PJA1, PJA2, PJVK, PKD1, PKD2, PKD2L1, PKDCC, PKDREJ, PKHD1, PKHD1L1, PKIA, PKIB, PKIG, PKLR, PKM, PKMYT1, PKN1, PKN2, PKN3, PKNOX1
3. PKNOX2, PKP1, PKP2, PKP3, PKP4, PLA1A, PLA2G10, PLA2G12A, PLA2G15, PLA2G1B, PLA2G2A, PLA2G2E, PLA2G2F, PLA2G3, PLA2G4A, PLA2G4B, PLA2G4C, PLA2G4D, PLA2G4E, PLA2G4F, PLA2G5, PLA2G6, PLA2R1, PLAA, PLAAT1, PLAAT2, PLAAT3, PLAAT4, PLAAT5, PLAC8, PLAG1, PLAGL1, PLAGL2, PLAT, PLAU, PLAUR, PLBD1, PLBD2, PLCB1, PLCB2, PLCB3, PLCB4, PLCD1, PLCD3, PLCD4, PLCE1, PLCG1, PLCG2, PLCH1, PLCH2
4. PLCL1, PLCL2, PLCXD1, PLCXD2, PLCXD3, PLCZ1, PLD1, PLD2, PLD3, PLD4, PLD6, PLEC, PLEK, PLEK2, PLEKHA1, PLEKHA2, PLEKHA3, PLEKHA4, PLEKHA5, PLEKHA7, PLEKHA8, PLEKHA8P1, PLEKHB1, PLEKHB2, PLEKHF1, PLEKHF2, PLEKHG1, PLEKHG2, PLEKHG3, PLEKHG4, PLEKHG4B, PLEKHG5, PLEKHG6, PLEKHG7, PLEKHH1, PLEKHH2, PLEKHH3, PLEKHJ1, PLEKHM1, PLEKHM2, PLEKHM3, PLEKHN1, PLEKHO1, PLEKHO2, PLG, PLGRKT, PLIN1, PLIN2, PLIN3, PLIN4
5. PLIN5, PLK1, PLK2, PLK3, PLK4, PLK5, PLLP, PLN, PLOD1, PLOD2, PLOD3, PLP2, PLPBP, PLPP1, PLPP2, PLPP3, PLPP5, PLPP6, PLPP7, PLPPR1, PLRG1, PLS1, PLS3, PLSCR1, PLSCR2, PLSCR3, PLSCR4, PLTP, PLVAP, PLXDC1, PLXNA1, PLXNB1, PM20D2, PMAIP1, PMCH, PMEL, PMEPA1, PMF1, PMFBP1, PML, PMM1, PMM2, PMP2, PMPCA, PMPCB, PMS1, PMS2, PMS2P1, PMS2P2, PMS2P3
6. PMS2P5, PMVK, PNCK, PNISR, PNKD, PNKP, PNLDC1, PNLIPRP2, PNMA1, PNMA2, PNMA3, PNMA5, PNMT, PNN, PNO1, PNP, PNPLA1, PNPLA2, PNPLA3, PNPLA4, PNPLA5, PNPLA6, PNPLA7, PNPLA8, PNPO, PNPT1, PNRC1, PNRC2, POC1A, POC1B, POC5, PODN, PODXL, PODXL2, POF1B, POFUT1, POFUT2, POGK, POGLUT1, POGLUT2, POGLUT3, POGZ, POLA1, POLA2, POLB, POLD1, POLD2, POLD3, POLD4, POLDIP2
7. POLDIP3, POLE, POLE2, POLE3, POLE4, POLG, POLG2, POLGARF, POLH, POLI, POLK, POLL, POLM, POLN, POLQ, POLR1A, POLR1B, POLR1C, POLR1D, POLR1E, POLR1F, POLR1G, POLR1H, POLR2A, POLR2B, POLR2C, POLR2D, POLR2E, POLR2F, POLR2G, POLR2H, POLR2I, POLR2J, POLR2J2, POLR2J3, POLR2K, POLR2L, POLR2M, POLR3A, POLR3B, POLR3C, POLR3D, POLR3E, POLR3F, POLR3G, POLR3GL, POLR3H, POLR3K, POLRMT, POM121
8. POM121B, POM121C, POM121L2, POMC, POMGNT1, POMGNT2, POMK, POMP, POMT1, POMT2, POMZP3, PON1, PON3, POP1, POP4, POP5, POP7, POPDC1, POR, PORCN, POSTN, POT1, POTEE, POTEF, POTEI, POTEJ, POTEKP, POU1F1, POU2AF1, POU2AF2, POU2AF3, POU2F1, POU2F2, POU2F3, POU3F1, POU3F2, POU3F3, POU3F4, POU4F1, POU4F2, POU4F3, POU5F1, POU5F1B, POU5F2, POU6F1, POU6F2, PP2D1, PPA1, PPA2, PPAN
9. PPARA, PPARD, PPARG, PPARGC1A, PPARGC1B, PPAT, PPBP, PPCDC, PPCS, PPDPF, PPEF1, PPEF2, PPFIA1, PPFIA2, PPFIA3, PPFIA4, PPFIBP1, PPFIBP2, PPHLN1, PPIA, PPIAL4A, PPIAL4C, PPIAL4D, PPIAL4E, PPIAL4F, PPIAL4G, PPIAL4H, PPIB, PPIC, PPID, PPIE, PPIF, PPIG, PPIH, PPIL1, PPIL2, PPIL3, PPIL4, PPIL6, PPIP5K1, PPIP5K2, PPL, PPM1A, PPM1B, PPM1D, PPM1E, PPM1F, PPM1G, PPM1H, PPM1J
10. PPM1K, PPM1L, PPM1M, PPM1N, PPME1, PPOX, PPP1CA, PPP1CB, PPP1CC, PPP1R10, PPP1R11, PPP1R12A, PPP1R12B, PPP1R12C, PPP1R13B, PPP1R13L, PPP1R14A, PPP1R14B, PPP1R14C, PPP1R14D, PPP1R15A, PPP1R15B, PPP1R16A, PPP1R16B, PPP1R17, PPP1R18, PPP1R1A, PPP1R1B, PPP1R1C, PPP1R2, PPP1R21, PPP1R26, PPP1R2B, PPP1R2C, PPP1R2P1, PPP1R35, PPP1R3A, PPP1R3B, PPP1R3C, PPP1R3D, PPP1R3E, PPP1R3F, PPP1R3G, PPP1R42, PPP1R7, PPP1R8, PPP1R9A, PPP1R9B, PPP2CA, PPP2CB
11. PPP2R1A, PPP2R1B, PPP2R2A, PPP2R2B, PPP2R2C, PPP2R2D, PPP2R3B, PPP2R3C, PPP2R5A, PPP2R5B, PPP2R5C, PPP2R5D, PPP2R5E, PPP3CA, PPP3CB, PPP3CC, PPP3R1, PPP3R2, PPP4C, PPP4R1, PPP4R2, PPP4R3A, PPP4R3B, PPP4R3C, PPP4R4, PPP5C, PPP6C, PPP6R1, PPP6R2, PPP6R3, PPRC1, PPT1, PPT2, PPTC7, PPWD1, PPY, PQBP1, PRAC1, PRAC2, PRAF2, PRAG1, PRAME, PRAMEF1, PRAMEF10, PRAMEF11, PRAMEF12, PRAMEF13, PRAMEF14, PRAMEF15, PRAMEF17
12. PRAMEF18, PRAMEF19, PRAMEF2, PRAMEF20, PRAMEF22, PRAMEF25, PRAMEF26, PRAMEF27, PRAMEF33, PRAMEF4, PRAMEF5, PRAMEF6, PRAMEF7, PRAMEF8, PRAP1, PRC1, PRCC, PRCD, PRCP, PRDM1, PRDM10, PRDM11, PRDM12, PRDM13, PRDM14, PRDM15, PRDM16, PRDM2, PRDM4, PRDM5, PRDM6, PRDM7, PRDM8, PRDM9, PRDX1, PRDX2, PRDX3, PRDX4, PRDX5, PRDX6, PREB, PRELID1, PRELID2, PRELID3A, PRELID3B, PRELP, PREP, PREPL, PREX1, PREX2
13. PRF1, PRG2, PRG3, PRICKLE1, PRICKLE2, PRICKLE3, PRICKLE4, PRIM1, PRIM2, PRIMPOL, PRKAA1, PRKAA2, PRKAB1, PRKAB2, PRKACA, PRKACB, PRKACG, PRKAG1, PRKAG2, PRKAG3, PRKAR1A, PRKAR1B, PRKAR2A, PRKAR2B, PRKCA, PRKCB, PRKCD, PRKCE, PRKCG, PRKCH, PRKCI, PRKCQ, PRKCSH, PRKCZ, PRKD1, PRKD2, PRKD3, PRKDC, PRKG1, PRKG2, PRKN, PRKRA, PRKRIP1, PRKX, PRKY, PRL, PRLH, PRLR, PRM1, PRM2
14. PRM3, PRMT1, PRMT2, PRMT3, PRMT5, PRMT6, PRMT7, PRMT8, PRMT9, PRNP, PROB1, PROC, PROCR, PRODH, PRODH2, PROK1, PROM1, PROM2, PROP1, PRORP, PROS1, PROSER3, PROX1, PROX2, PROZ, PRP4K, PRPF18, PRPF19, PRPF3, PRPF31, PRPF38A, PRPF38B, PRPF39, PRPF4, PRPF40A, PRPF40B, PRPF6, PRPF8, PRPH, PRPS1, PRPS1L1, PRPS2, PRPSAP1, PRPSAP2, PRR11, PRR12, PRR13, PRR14, PRR19, PRR5
15. PRR5L, PRR7, PRRC1, PRRC2A, PRRC2C, PRRG4, PRRT1, PRRT2, PRRX1, PRRX2, PRSS12, PRSS16, PRSS2, PRSS21, PRSS23, PRSS3, PRSS33, PRSS36, PRSS37, PRSS41, PRSS42P, PRSS50, PRSS55, PRSS56, PRSS57, PRSS58, PRTFDC1, PRTN3, PRUNE1, PRUNE2, PRX, PRXL2A, PRXL2B, PRXL2C, PSAP, PSAPL1, PSAT1, PSCA, PSD, PSD2, PSD3, PSD4, PSEN1, PSEN2, PSENEN, PSG9, PSIP1, PSKH1, PSKH2, PSMA1
16. PSMA2, PSMA3, PSMA4, PSMA5, PSMA6, PSMA7, PSMA8, PSMB1, PSMB10, PSMB11, PSMB2, PSMB3, PSMB4, PSMB5, PSMB6, PSMB7, PSMB8, PSMB9, PSMC1, PSMC2, PSMC3, PSMC3IP, PSMC4, PSMC5, PSMC6, PSMD1, PSMD10, PSMD11, PSMD12, PSMD13, PSMD14, PSMD2, PSMD3, PSMD4, PSMD5, PSMD6, PSMD7, PSMD8, PSMD9, PSME1, PSME2, PSME3, PSME3IP1, PSME4, PSMF1, PSMG1, PSMG2, PSMG3, PSMG4, PSPC1
17. PSPH, PSRC1, PSTPIP1, PSTPIP2, PTAFR, PTAR1, PTBP1, PTBP2, PTBP3, PTCD1, PTCD2, PTCD3, PTCH1, PTCHD3, PTDSS1, PTDSS2, PTEN, PTER, PTF1A, PTGDR2, PTGDS, PTGER3, PTGER4, PTGES, PTGES2, PTGES3, PTGES3L, PTGFR, PTGFRN, PTGIR, PTGIS, PTGR1, PTGR2, PTGR3, PTGS1, PTGS2, PTH, PTH1R, PTHLH, PTK2, PTK2B, PTK6, PTK7, PTMA, PTMS, PTN, PTOV1, PTP4A1, PTP4A2, PTP4A3
18. PTPA, PTPDC1, PTPMT1, PTPN1, PTPN11, PTPN12, PTPN13, PTPN14, PTPN18, PTPN2, PTPN20, PTPN21, PTPN22, PTPN23, PTPN3, PTPN4, PTPN5, PTPN6, PTPN7, PTPN9, PTPRB, PTPRC, PTPRE, PTPRH, PTPRJ, PTPRM, PTPRN, PTPRN2, PTPRR, PTPRS, PTRH1, PTRH2, PTRHD1, PTS, PTTG1, PTTG1IP, PTTG2, PTTG3P, PTX3, PUDP, PUF60, PUM1, PUM2, PUM3, PURA, PURB, PURG, PUS1, PUS10, PUS3
19. PUS7, PUS7L, PUSL1, PVALB, PVALEF, PVR, PWP1, PWP2, PWWP2A, PWWP2B, PWWP3A, PXDN, PXDNL, PXK, PXMP2, PXMP4, PXN, PXT1, PXYLP1, PYCARD, PYCR1, PYCR2, PYCR3, PYDC1, PYDC2, PYDC5, PYGB, PYGL, PYGM, PYGO1, PYGO2, PYHIN1, PYM1, PYROXD1, PYROXD2, PYURF, QARS1, QDPR, QKI, QPCT, QPCTL, QPRT, QRICH1, QRICH2, QRSL1, QSER1, QSOX1, QSOX2, QTRT1, QTRT2
20. R3HCC1L, R3HDM2, R3HDM4, RAB10, RAB11A, RAB11B, RAB11FIP1, RAB11FIP2, RAB11FIP3, RAB11FIP4, RAB11FIP5, RAB12, RAB13, RAB14, RAB15, RAB17, RAB18, RAB19, RAB1A, RAB1B, RAB1C, RAB20, RAB21, RAB22A, RAB23, RAB24, RAB25, RAB26, RAB27A, RAB27B, RAB28, RAB29, RAB2A, RAB2B, RAB30, RAB31, RAB32, RAB33A, RAB33B, RAB34, RAB35, RAB36, RAB37, RAB38, RAB39A, RAB39B, RAB3A, RAB3B, RAB3C, RAB3D
21. RAB3GAP1, RAB3GAP2, RAB3IL1, RAB3IP, RAB40A, RAB40AL, RAB40B, RAB40C, RAB41, RAB43, RAB44, RAB4A, RAB4B, RAB5A, RAB5B, RAB5C, RAB5IF, RAB6A, RAB6B, RAB6C, RAB6D, RAB7A, RAB7B, RAB8A, RAB8B, RAB9A, RAB9B, RABAC1, RABEP1, RABEP2, RABEPK, RABGAP1, RABGAP1L, RABGEF1, RABGGTA, RABGGTB, RABIF, RABL2A, RABL2B, RABL3, RABL6, RAC1, RAC2, RAC3, RACGAP1, RACK1, RAD1, RAD17, RAD18, RAD21
22. RAD21L1, RAD23A, RAD23B, RAD50, RAD51, RAD51AP1, RAD51B, RAD51C, RAD51D, RAD52, RAD54B, RAD54L, RAD54L2, RAD9A, RAD9B, RADIL, RADX, RAE1, RAET1G, RAET1L, RAF1, RAG1, RAG2, RAI1, RAI14, RAI2, RALA, RALB, RALBP1, RALGAPA1, RALGAPA2, RALGAPB, RALGDS, RALGPS1, RALGPS2, RALY, RALYL, RAMAC, RAMACL, RAMP1, RAMP2, RAMP3, RAN, RANBP1, RANBP10, RANBP17, RANBP2, RANBP3, RANBP3L, RANBP6
23. RANBP9, RANGAP1, RANGRF, RAP1A, RAP1B, RAP1BL, RAP1GAP, RAP1GAP2, RAP1GDS1, RAP2A, RAP2B, RAP2C, RAPGEF1, RAPGEF2, RAPGEF3, RAPGEF4, RAPGEF5, RAPGEF6, RAPGEFL1, RAPH1, RAPSN, RARA, RARB, RARG, RARRES2, RARS1, RARS2, RASA1, RASA2, RASA3, RASA4, RASA4B, RASAL1, RASAL2, RASAL3, RASD1, RASD2, RASEF, RASGEF1A, RASGEF1B, RASGEF1C, RASGRF1, RASGRF2, RASGRP1, RASGRP2, RASGRP3, RASGRP4, RASIP1, RASL10A, RASL11A
24. RASSF1, RASSF10, RASSF2, RASSF3, RASSF5, RASSF7, RASSF9, RAVER1, RAVER2, RAX, RAX2, RB1, RB1CC1, RBAK, RBBP4, RBBP5, RBBP6, RBBP7, RBBP8, RBBP9, RBCK1, RBFA, RBFOX1, RBFOX2, RBFOX3, RBIS, RBKS, RBL1, RBL2, RBM10, RBM11, RBM12, RBM12B, RBM14, RBM15, RBM15B, RBM17, RBM18, RBM19, RBM20, RBM22, RBM23, RBM24, RBM25, RBM26, RBM27, RBM28, RBM3, RBM33, RBM34
25. RBM38, RBM39, RBM4, RBM41, RBM42, RBM44, RBM45, RBM46, RBM47, RBM48, RBM4B, RBM5, RBM6, RBM7, RBM8A, RBMS1, RBMS2, RBMS3, RBMX, RBMX2, RBMXL1, RBMXL2, RBMY1A1, RBMY1B, RBMY1C, RBMY1D, RBMY1E, RBMY1F, RBP1, RBP2, RBP5, RBP7, RBPJ, RBPJL, RBPMS, RBPMS2, RBSN, RBX1, RC3H1, RC3H2, RCAN1, RCAN2, RCAN3, RCBTB1, RCBTB2, RCC1, RCC1L, RCC2, RCCD1, RCE1
26. RCHY1, RCL1, RCN1, RCN2, RCN3, RCOR1, RCOR2, RCOR3, RCSD1, RD3, RDH10, RDH11, RDH12, RDH13, RDH14, RDH16, RDH5, RDH8, RDM1, RDX, REC114, REC8, RECQL, RECQL4, RECQL5, REDIC1, REEP1, REEP2, REEP3, REEP4, REEP5, REEP6, REG3A, REG3G, REG4, REL, RELA, RELB, RELCH, RELL1, RELL2, RELN, RELT, REM1, REN, RENBP, REP15, REPIN1, REPS1, REPS2
27. RER1, RERE, RERG, RESF1, RESP18, REST, RET, RETN, RETREG1, RETREG2, RETREG3, RETSAT, REV1, REV3L, REXO1, REXO1L1P, REXO2, REXO4, REXO5, RFC1, RFC2, RFC3, RFC4, RFC5, RFFL, RFK, RFLNA, RFLNB, RFNG, RFPL1, RFPL2, RFPL3, RFPL4A, RFPL4AL1, RFPL4B, RFT1, RFTN1, RFWD3, RFX1, RFX2, RFX3, RFX4, RFX5, RFX6, RFX7, RFX8, RFXANK, RFXAP, RGCC, RGL1
28. RGL2, RGL3, RGL4, RGMA, RGMB, RGN, RGP1, RGPD1, RGPD2, RGPD3, RGPD4, RGPD6, RGPD8, RGS1, RGS10, RGS11, RGS12, RGS13, RGS14, RGS16, RGS17, RGS18, RGS19, RGS2, RGS20, RGS22, RGS3, RGS4, RGS5, RGS6, RGS7, RGS7BP, RGS8, RGS9, RHBDD1, RHBDD2, RHBDD3, RHBDF1, RHBDF2, RHBG, RHCG, RHEB, RHEBL1, RHNO1, RHO, RHOA, RHOB, RHOBTB1, RHOBTB2, RHOBTB3
29. RHOC, RHOD, RHOF, RHOG, RHOH, RHOJ, RHOQ, RHOT1, RHOT2, RHOU, RHOV, RHOXF1, RHOXF2, RHOXF2B, RHPN1, RHPN2, RIBC1, RIBC2, RIC1, RIC3, RIC8A, RIC8B, RICTOR, RIDA, RIF1, RIGI, RILP, RILPL1, RILPL2, RIMBP3, RIMBP3B, RIMBP3C, RIMKLA, RIMKLB, RIMOC1, RIMS1, RIMS2, RIMS3, RIN1, RIN2, RIN3, RING1, RINL, RINT1, RIOK1, RIOK2, RIOK3, RIOX1, RIOX2, RIPK1
30. RIPK2, RIPK3, RIPK4, RIPOR1, RIPOR2, RIPPLY1, RIPPLY2, RIPPLY3, RIT1, RIT2, RITA1, RLBP1, RLF, RLIM, RMC1, RMDN1, RMDN2, RMDN3, RMI1, RMI2, RMND1, RMND5A, RMND5B, RNASE2, RNASE3, RNASE6, RNASE7, RNASEH1, RNASEH2A, RNASEH2B, RNASEH2C, RNASEK, RNASEL, RNASET2, RND1, RND2, RND3, RNF10, RNF103, RNF11, RNF111, RNF112, RNF113A, RNF113B, RNF114, RNF115, RNF121, RNF122, RNF123, RNF125
31. RNF126, RNF128, RNF13, RNF130, RNF133, RNF135, RNF138, RNF139, RNF14, RNF144A, RNF144B, RNF145, RNF146, RNF148, RNF149, RNF150, RNF151, RNF152, RNF157, RNF166, RNF167, RNF168, RNF169, RNF17, RNF170, RNF175, RNF180, RNF181, RNF182, RNF183, RNF185, RNF186, RNF187, RNF19A, RNF19B, RNF2, RNF20, RNF207, RNF208, RNF212, RNF212B, RNF213, RNF215, RNF216, RNF217, RNF220, RNF24, RNF25, RNF26, RNF31
32. RNF32, RNF32-DT, RNF34, RNF38, RNF39, RNF4, RNF40, RNF41, RNF43, RNF5, RNF6, RNF7, RNF8, RNFT1, RNGTT, RNH1, RNMT, RNPC3, RNPS1, RO60, ROBO1, ROCK1, ROCK2, ROGDI, ROMO1, ROPN1, ROPN1B, ROPN1L, ROR1, ROR2, RORA, RORB, RORC, ROS1, RP1, RP1L1, RP2, RP9, RPA1, RPA2, RPA3, RPA4, RPAIN, RPAP1, RPAP2, RPAP3, RPE, RPE65, RPEL1, RPF1
33. RPF2, RPGR, RPGRIP1, RPGRIP1L, RPH3A, RPH3AL, RPIA, RPL10, RPL10A, RPL10L, RPL11, RPL12, RPL13, RPL13A, RPL13AP3, RPL14, RPL15, RPL17, RPL18, RPL18A, RPL19, RPL21, RPL22, RPL22L1, RPL23, RPL23A, RPL24, RPL26, RPL26L1, RPL27, RPL27A, RPL28, RPL29, RPL3, RPL30, RPL31, RPL32, RPL34, RPL35, RPL35A, RPL36, RPL36A, RPL36AL, RPL37, RPL37A, RPL37AP8, RPL38, RPL39, RPL39L, RPL39P5
34. RPL3L, RPL4, RPL41, RPL5, RPL6, RPL7, RPL7A, RPL7L1, RPL8, RPL9P8, RPLP0, RPLP0P6, RPLP1, RPLP2, RPN1, RPN2, RPP14, RPP21, RPP25, RPP25L, RPP30, RPP38, RPP40, RPRD1A, RPRD1B, RPRD2, RPRM, RPS10, RPS10P5, RPS11, RPS12, RPS13, RPS14, RPS15, RPS15A, RPS16, RPS17, RPS18, RPS19, RPS19BP1, RPS2, RPS20, RPS21, RPS23, RPS24, RPS25, RPS26, RPS26P11, RPS27, RPS27A
35. RPS27L, RPS28, RPS29, RPS3, RPS3A, RPS4X, RPS4Y1, RPS4Y2, RPS5, RPS6, RPS6KA1, RPS6KA2, RPS6KA3, RPS6KA4, RPS6KA5, RPS6KA6, RPS6KB1, RPS6KB2, RPS6KC1, RPS6KL1, RPS7, RPS8, RPS9, RPSA, RPSA2, RPTN, RPTOR, RPUSD3, RPUSD4, RRAD, RRAGA, RRAGB, RRAGC, RRAGD, RRAS, RRAS2, RRBP1, RREB1, RRM1, RRM2, RRM2B, RRN3, RRN3P2, RRP1, RRP12, RRP1B, RRP36, RRP7A, RRP7BP, RRP8
36. RRP9, RRS1, RSAD1, RSAD2, RSBN1, RSBN1L, RSC1A1, RSF1, RSL1D1, RSL24D1, RSPH1, RSPH10B, RSPH10B2, RSPH14, RSPH3, RSPH4A, RSPH6A, RSPH9, RSPO1, RSPRY1, RSRC1, RSRP1, RSU1, RTCA, RTCB, RTEL1, RTF1, RTF2, RTKN, RTKN2, RTL10, RTL3, RTN1, RTN2, RTN3, RTN4, RTN4IP1, RTN4R, RTP3, RTP4, RTRAF, RTTN, RUBCN, RUBCNL, RUFY1, RUFY2, RUFY3, RUFY4, RUNDC3A, RUNX1
37. RUNX1T1, RUNX2, RUNX3, RUSC1, RUSC2, RUVBL1, RUVBL2, RWDD1, RWDD3, RXRA, RXRB, RXRG, RXYLT1, RYBP, RYK, RYR1, RYR2, RYR3, S100A1, S100A10, S100A11, S100A12, S100A13, S100A14, S100A16, S100A3, S100A4, S100A5, S100A6, S100A7, S100A7A, S100A7L2, S100A8, S100A9, S100B, S100G, S100P, S100PBP, S1PR1, S1PR2, S1PR3, S1PR4, S1PR5, SAA1, SAAL1, SAC3D1, SACM1L, SACS, SAE1, SAFB
38. SAFB2, SAG, SAGE1, SAGE2P, SALL1, SALL2, SALL3, SALL4, SAMD1, SAMD11, SAMD14, SAMD4A, SAMD4B, SAMD5, SAMD7, SAMD8, SAMD9, SAMD9L, SAMHD1, SAMM50, SAMSN1, SAMTOR, SAP130, SAP18, SAP25, SAP30, SAP30BP, SAP30L, SAPCD2, SAR1A, SAR1B, SARAF, SARDH, SARG, SARM1, SARNP, SARS1, SARS2, SART1, SART3, SASH1, SASH3, SASS6, SAT1, SAT2, SATB1, SATB2, SAV1, SAXO1, SAXO2
39. SAXO4, SAYSD1, SBDS, SBF1, SBF2, SBK1, SBK2, SBNO1, SBNO2, SC5D, SCAF1, SCAF11, SCAF4, SCAF8, SCAI, SCAMP1, SCAMP2, SCAMP3, SCAMP4, SCAMP5, SCAND1, SCAND2P, SCAND3, SCAP, SCAPER, SCARA3, SCARB1, SCARB2, SCARF1, SCART1, SCCPDH, SCD, SCD5, SCEL, SCFD1, SCFD2, SCG2, SCG3, SCG5, SCGB1A1, SCGB2A1, SCGB2A2, SCGB3A2, SCGN, SCHIP1, SCIMP, SCIN, SCLT1, SCLY, SCMH1
40. SCML1, SCML2, SCML4, SCN10A, SCN11A, SCN1A, SCN2A, SCN3A, SCN3B, SCN5A, SCN7A, SCN8A, SCNM1, SCNN1A, SCNN1B, SCNN1D, SCNN1G, SCO1, SCO2, SCOC, SCP2, SCP2D1, SCRG1, SCRIB, SCRN1, SCRT1, SCRT2, SCT, SCTR, SCX, SCYGR1, SCYGR10, SCYGR2, SCYGR3, SCYGR4, SCYGR5, SCYGR6, SCYGR7, SCYGR8, SCYGR9, SCYL1, SCYL2, SCYL3, SDAD1, SDC1, SDC2, SDC3, SDC4, SDCBP, SDCBP2
41. SDCCAG8, SDE2, SDF2, SDF2L1, SDF4, SDHA, SDHAF1, SDHAF2, SDHAF3, SDHAF4, SDHB, SDHC, SDHD, SDR16C5, SDR39U1, SDR9C7, SDS, SDSL, SEBOX, SEC11A, SEC11B, SEC11C, SEC13, SEC14L1, SEC14L2, SEC14L3, SEC14L4, SEC14L5, SEC14L6, SEC16A, SEC16B, SEC22A, SEC22B, SEC22C, SEC23A, SEC23B, SEC23IP, SEC24A, SEC24B, SEC24C, SEC24D, SEC31A, SEC31B, SEC61A1, SEC61A2, SEC61B, SEC61G, SEC62, SEC63, SECISBP2
42. SECISBP2L, SECTM1, SEH1L, SEL1L, SEL1L2, SELE, SELENBP1, SELENOF, SELENOH, SELENOI, SELENOK, SELENOM, SELENON, SELENOO, SELENOP, SELENOS, SELENOT, SELENOV, SELENOW, SELL, SELP, SEMA3A, SEMA3B, SEMA3E, SEMA4C, SEMA4D, SEMA4F, SEMA5A, SEMA6A, SEMA6D, SEMA7A, SEMG1, SEMG2, SENP1, SENP2, SENP3, SENP5, SENP6, SENP7, SENP8, SEPHS1, SEPHS2, SEPSECS, SEPTIN1, SEPTIN10, SEPTIN11, SEPTIN12, SEPTIN14, SEPTIN2, SEPTIN3
43. SEPTIN4, SEPTIN5, SEPTIN6, SEPTIN7, SEPTIN8, SEPTIN9, SERAC1, SERBP1, SERF1A, SERF2, SERGEF, SERHL2, SERINC1, SERINC3, SERINC5, SERP1, SERP2, SERPINA1, SERPINA10, SERPINA12, SERPINA2, SERPINA3, SERPINA4, SERPINA5, SERPINA9, SERPINB1, SERPINB10, SERPINB11, SERPINB12, SERPINB13, SERPINB2, SERPINB3, SERPINB4, SERPINB5, SERPINB6, SERPINB7, SERPINB8, SERPINB9, SERPINC1, SERPIND1, SERPINE1, SERPINE2, SERPINF1, SERPINF2, SERPING1, SERPINH1, SERPINI1, SERTAD1, SERTAD2, SERTAD3
44. SERTAD4, SESN1, SESN2, SESN3, SESTD1, SET, SETBP1, SETD1A, SETD1B, SETD2, SETD3, SETD4, SETD5, SETD6, SETD7, SETD9, SETDB1, SETDB2, SETMAR, SETSIP, SETX, SEZ6, SEZ6L, SEZ6L2, SF1, SF3A1, SF3A2, SF3A3, SF3B1, SF3B2, SF3B3, SF3B4, SF3B5, SF3B6, SFI1, SFMBT1, SFMBT2, SFN, SFPQ, SFR1, SFRP1, SFRP2, SFRP4, SFRP5, SFSWAP, SFT2D1, SFT2D2, SFT2D3, SFTA2, SFTA3
45. SFTPA1, SFTPA2, SFTPB, SFTPC, SFTPD, SFXN1, SFXN2, SFXN3, SFXN4, SFXN5, SGCA, SGCB, SGCD, SGCE, SGCG, SGCZ, SGF29, SGIP1, SGK1, SGK2, SGK3, SGMS1, SGMS2, SGO1, SGO2, SGPL1, SGPP1, SGPP2, SGSH, SGSM1, SGSM2, SGSM3, SGTA, SGTB, SH2B1, SH2B2, SH2B3, SH2D1A, SH2D1B, SH2D2A, SH2D3A, SH2D3C, SH2D4A, SH2D4B, SH2D6, SH2D7, SH3BGR, SH3BGRL, SH3BGRL2, SH3BGRL3
46. SH3BP1, SH3BP4, SH3BP5, SH3BP5L, SH3D19, SH3GL1, SH3GL2, SH3GL3, SH3GLB1, SH3GLB2, SH3KBP1, SH3PXD2A, SH3PXD2B, SH3RF1, SH3RF2, SH3RF3, SH3TC2, SHANK1, SHANK2, SHANK3, SHARPIN, SHB, SHC1, SHC2, SHC3, SHC4, SHCBP1, SHCBP1L, SHFL, SHH, SHISA2, SHISA3, SHISA5, SHKBP1, SHLD1, SHLD2, SHLD3, SHMT1, SHMT2, SHOC1, SHOC2, SHOX, SHOX2, SHPK, SHPRH, SHQ1, SHROOM1, SHROOM2, SHROOM3, SHROOM4
47. SHTN1, SI, SIAE, SIAH1, SIAH2, SIAH3, SIDT1, SIDT2, SIGLEC1, SIGLEC14, SIGLEC5, SIGLEC6, SIGLEC9, SIGMAR1, SIK1, SIK2, SIK3, SIKE1, SIL1, SIM1, SIM2, SIMC1, SIN3A, SIN3B, SINHCAF, SIPA1, SIPA1L1, SIPA1L2, SIPA1L3, SIRPA, SIRPB1, SIRPG, SIRT1, SIRT2, SIRT3, SIRT4, SIRT5, SIRT6, SIRT7, SIVA1, SIX1, SIX2, SIX3, SIX4, SIX5, SIX6, SIX6OS1, SKA1, SKA2, SKA3
48. SKAP1, SKAP2, SKI, SKIC2, SKIC3, SKIC8, SKIL, SKOR1, SKOR2, SKP1, SKP2, SLA, SLA2, SLAIN1, SLAIN2, SLAMF1, SLBP, SLC10A7, SLC11A1, SLC11A2, SLC12A2, SLC12A3, SLC12A4, SLC12A9, SLC13A5, SLC15A2, SLC15A3, SLC15A4, SLC16A1, SLC16A11, SLC16A13, SLC16A3, SLC16A7, SLC17A3, SLC17A5, SLC17A6, SLC17A7, SLC17A8, SLC17A9, SLC18A1, SLC18A2, SLC18A3, SLC18B1, SLC19A1, SLC1A1, SLC1A3, SLC1A4, SLC1A5, SLC1A6, SLC20A1
49. SLC22A13, SLC22A14, SLC22A16, SLC22A17, SLC22A3, SLC22A4, SLC22A5, SLC22A7, SLC23A1, SLC23A2, SLC24A4, SLC24A5, SLC25A1, SLC25A10, SLC25A11, SLC25A12, SLC25A13, SLC25A14, SLC25A15, SLC25A16, SLC25A17, SLC25A18, SLC25A19, SLC25A2, SLC25A20, SLC25A21, SLC25A22, SLC25A23, SLC25A24, SLC25A25, SLC25A26, SLC25A27, SLC25A28, SLC25A29, SLC25A3, SLC25A30, SLC25A31, SLC25A32, SLC25A33, SLC25A34, SLC25A35, SLC25A36, SLC25A37, SLC25A38, SLC25A39, SLC25A4, SLC25A40, SLC25A41, SLC25A42, SLC25A43
50. SLC25A44, SLC25A45, SLC25A46, SLC25A47, SLC25A48, SLC25A5, SLC25A51, SLC25A52, SLC25A53, SLC25A6, SLC26A11, SLC26A6, SLC26A7, SLC26A9, SLC27A1, SLC27A2, SLC27A3, SLC27A4, SLC27A5, SLC27A6, SLC28A1, SLC28A2, SLC28A3, SLC29A2, SLC29A3, SLC2A1, SLC2A10, SLC2A11, SLC2A12, SLC2A13, SLC2A14, SLC2A2, SLC2A3, SLC2A4, SLC2A4RG, SLC2A5, SLC2A6, SLC2A8, SLC30A1, SLC30A10, SLC30A2, SLC30A3, SLC30A4, SLC30A5, SLC30A6, SLC30A7, SLC30A8, SLC30A9, SLC31A1, SLC31A2
51. SLC32A1, SLC33A1, SLC34A1, SLC35A1, SLC35A2, SLC35A3, SLC35A4, SLC35A5, SLC35B1, SLC35B2, SLC35B3, SLC35B4, SLC35C1, SLC35C2, SLC35D1, SLC35D2, SLC35D3, SLC35E1, SLC35E2A, SLC35E2B, SLC35E3, SLC35E4, SLC35F1, SLC35F6, SLC35G1, SLC35G2, SLC36A1, SLC36A2, SLC36A3, SLC36A4, SLC37A1, SLC37A2, SLC37A3, SLC37A4, SLC38A10, SLC38A2, SLC38A7, SLC38A8, SLC38A9, SLC39A1, SLC39A11, SLC39A12, SLC39A13, SLC39A14, SLC39A2, SLC39A4, SLC39A6, SLC39A7, SLC39A8, SLC39A9
52. SLC3A1, SLC3A2, SLC40A1, SLC41A3, SLC43A1, SLC44A1, SLC44A2, SLC45A2, SLC46A1, SLC46A2, SLC46A3, SLC48A1, SLC49A4, SLC4A1, SLC4A1AP, SLC4A4, SLC4A8, SLC50A1, SLC51A, SLC51B, SLC52A3, SLC5A1, SLC5A12, SLC5A3, SLC5A5, SLC5A7, SLC5A8, SLC66A1, SLC66A1LP, SLC66A2, SLC67A1, SLC6A17, SLC6A2, SLC6A3, SLC6A4, SLC6A5, SLC6A9, SLC7A14, SLC7A5, SLC7A6OS, SLC8A1, SLC8A2, SLC8A3, SLC8B1, SLC9A1, SLC9A3, SLC9A4, SLC9A5, SLC9A6, SLC9A7
53. SLC9A8, SLC9A9, SLC9B2, SLCO1B3-SLCO1B7, SLCO2A1, SLCO3A1, SLCO4C1, SLF1, SLF2, SLFN11, SLFN12, SLFN13, SLFN14, SLFN5, SLIRP, SLIT1, SLIT2, SLIT3, SLK, SLMAP, SLN, SLPI, SLTM, SLU7, SLX1B, SLX4, SLX9, SMAD1, SMAD2, SMAD3, SMAD4, SMAD5, SMAD6, SMAD7, SMAD9, SMAGP, SMAP1, SMAP2, SMARCA1, SMARCA2, SMARCA4, SMARCA5, SMARCAD1, SMARCAL1, SMARCB1, SMARCC1, SMARCC2, SMARCD1, SMARCD2, SMARCD3
54. SMARCE1, SMC1A, SMC1B, SMC2, SMC3, SMC4, SMC5, SMC6, SMCHD1, SMCP, SMCR8, SMDT1, SMG1, SMG5, SMG6, SMG7, SMG8, SMG9, SMIM10L1, SMIM12, SMIM14, SMIM20, SMIM22, SMIM26, SMIM30, SMIM45, SMIM8, SMN1, SMNDC1, SMO, SMOX, SMPD1, SMPD2, SMPD3, SMPD4, SMPDL3A, SMPX, SMS, SMTN, SMTNL1, SMU1, SMUG1, SMURF1, SMURF2, SMYD1, SMYD2, SMYD3, SMYD4, SMYD5, SNAI1
55. SNAI2, SNAI3, SNAP23, SNAP25, SNAP29, SNAP47, SNAP91, SNAPC1, SNAPC2, SNAPC3, SNAPC4, SNAPC5, SNAPIN, SNCA, SNCAIP, SNCB, SNCG, SND1, SNF8, SNIP1, SNN, SNORC, SNPH, SNRK, SNRNP200, SNRNP25, SNRNP27, SNRNP35, SNRNP40, SNRNP48, SNRNP70, SNRPA, SNRPA1, SNRPB, SNRPB2, SNRPC, SNRPD1, SNRPD2, SNRPD3, SNRPE, SNRPF, SNRPG, SNRPGP15, SNRPN, SNTA1, SNTB1, SNTB2, SNTG1, SNTG2, SNU13
56. SNUPN, SNURF, SNURFL, SNW1, SNX1, SNX10, SNX11, SNX12, SNX13, SNX14, SNX15, SNX16, SNX17, SNX18, SNX19, SNX2, SNX20, SNX21, SNX22, SNX24, SNX25, SNX27, SNX3, SNX30, SNX31, SNX32, SNX33, SNX4, SNX5, SNX6, SNX7, SNX8, SNX9, SOAT1, SOAT2, SOBP, SOCS1, SOCS2, SOCS3, SOCS4, SOCS5, SOCS6, SOCS7, SOD1, SOD2, SOD3, SOHLH1, SOHLH2, SON, SORBS1
57. SORBS2, SORBS3, SORCS1, SORCS2, SORD, SORL1, SORT1, SOS1, SOS2, SOST, SOX1, SOX10, SOX11, SOX12, SOX13, SOX14, SOX15, SOX17, SOX18, SOX2, SOX21, SOX3, SOX30, SOX4, SOX5, SOX6, SOX7, SOX8, SOX9, SP1, SP100, SP110, SP140, SP140L, SP2, SP3, SP4, SP5, SP6, SP7, SP8, SP9, SPA17, SPAAR, SPACA1, SPACA3, SPACA4, SPACA5B, SPACA6, SPACA7
58. SPACA9, SPACDR, SPAG1, SPAG16, SPAG17, SPAG4, SPAG5, SPAG6, SPAG7, SPAG8, SPAG9, SPAM1, SPANXA1, SPANXB1, SPANXC, SPANXD, SPARC, SPARCL1, SPART, SPAST, SPATA1, SPATA13, SPATA16, SPATA17, SPATA18, SPATA19, SPATA2, SPATA20, SPATA22, SPATA24, SPATA2L, SPATA31F1, SPATA31H1, SPATA32, SPATA33, SPATA4, SPATA46, SPATA7, SPATC1, SPATC1L, SPATS2, SPATS2L, SPC24, SPC25, SPCS1, SPCS2, SPCS3, SPDEF, SPDL1, SPDYA
59. SPDYC, SPECC1, SPECC1L, SPEF1, SPEF2, SPEG, SPEM1, SPEM3, SPEN, SPESP1, SPG11, SPG21, SPG7, SPHK1, SPHK2, SPHKAP, SPI1, SPIB, SPIC, SPICE1, SPIDR, SPIN1, SPIN2A, SPIN2B, SPIN3, SPIN4, SPINDOC, SPINK1, SPINK2, SPINK5, SPINT1, SPINT2, SPIRE1, SPIRE2, SPMAP2, SPMIP10, SPMIP11, SPMIP4, SPMIP5, SPMIP6, SPMIP8, SPMIP9, SPN, SPNS1, SPNS2, SPO11, SPO16, SPOCD1, SPOCK1, SPON1
60. SPOP, SPOPL, SPOUT1, SPP1, SPP2, SPPL2A, SPPL2B, SPPL2C, SPPL3, SPR, SPRED1, SPRED2, SPRED3, SPRING1, SPRN, SPRR1A, SPRR1B, SPRR2A, SPRR2B, SPRR2D, SPRR2E, SPRR2F, SPRR2G, SPRR3, SPRR4, SPRTN, SPRY1, SPRY2, SPRY3, SPRY4, SPRYD4, SPSB1, SPSB2, SPSB3, SPSB4, SPTA1, SPTAN1, SPTB, SPTBN1, SPTBN2, SPTBN4, SPTBN5, SPTLC1, SPTLC2, SPTLC3, SPTSSA, SPTSSB, SPTY2D1, SPX, SPZ1
61. SQLE, SQOR, SQSTM1, SRA1, SRARP, SRC, SRCAP, SRCIN1, SRD5A1, SRD5A2, SRD5A3, SREBF1, SREBF2, SREK1, SRF, SRFBP1, SRGAP1, SRGAP2, SRGAP3, SRGN, SRI, SRL, SRM, SRMS, SRP14, SRP19, SRP54, SRP68, SRP72, SRP9, SRPK1, SRPK2, SRPK3, SRPRA, SRPRB, SRPX, SRPX2, SRR, SRRD, SRRM1, SRRM2, SRRM3, SRRM4, SRRT, SRSF1, SRSF10, SRSF11, SRSF12, SRSF2, SRSF3